Siroheme biosynthesis in Neisseria meningitidis serogroup C (strain 053442)

Class: Porphyrin-containing compound metabolism

Sub-pathway: precorrin-2 from uroporphyrinogen III
Step 1 of 1: Siroheme synthase, gene cysG (NMCC_1074), UniProt A9LZ77, EC 2.1.1.107, 1.3.1.76, 4.99.1.4
  uroporphyrinogen III + 2 S-adenosyl-L-methionine = precorrin-2 + 2 S-adenosyl-L-homocysteine + H(+) [RHEA:32459]
  precorrin-2 + NAD(+) = sirohydrochlorin + NADH + 2 H(+) [RHEA:15613]
  siroheme + 2 H(+) = sirohydrochlorin + Fe(2+) [RHEA:24360]
  Function: Multifunctional enzyme that catalyzes the SAM-dependent methylations of uroporphyrinogen III at position C-2 and C-7 to form precorrin-2 via precorrin-1. Then it catalyzes the NAD-dependent ring dehydrogenation of precorrin-2 to yield sirohydrochlorin. Finally, it catalyzes the ferrochelation of sirohydrochlorin to yield siroheme.
  Evidence for the pathway: by sequence model

Sub-pathway: sirohydrochlorin from precorrin-2
Step 1 of 1: Siroheme synthase, gene cysG (NMCC_1074), UniProt A9LZ77, EC 2.1.1.107, 1.3.1.76, 4.99.1.4
  uroporphyrinogen III + 2 S-adenosyl-L-methionine = precorrin-2 + 2 S-adenosyl-L-homocysteine + H(+) [RHEA:32459]
  precorrin-2 + NAD(+) = sirohydrochlorin + NADH + 2 H(+) [RHEA:15613]
  siroheme + 2 H(+) = sirohydrochlorin + Fe(2+) [RHEA:24360]
  Function: Multifunctional enzyme that catalyzes the SAM-dependent methylations of uroporphyrinogen III at position C-2 and C-7 to form precorrin-2 via precorrin-1. Then it catalyzes the NAD-dependent ring dehydrogenation of precorrin-2 to yield sirohydrochlorin. Finally, it catalyzes the ferrochelation of sirohydrochlorin to yield siroheme.
  Evidence for the pathway: by sequence model

Sub-pathway: siroheme from sirohydrochlorin
Step 1 of 1: Siroheme synthase, gene cysG (NMCC_1074), UniProt A9LZ77, EC 2.1.1.107, 1.3.1.76, 4.99.1.4
  uroporphyrinogen III + 2 S-adenosyl-L-methionine = precorrin-2 + 2 S-adenosyl-L-homocysteine + H(+) [RHEA:32459]
  precorrin-2 + NAD(+) = sirohydrochlorin + NADH + 2 H(+) [RHEA:15613]
  siroheme + 2 H(+) = sirohydrochlorin + Fe(2+) [RHEA:24360]
  Function: Multifunctional enzyme that catalyzes the SAM-dependent methylations of uroporphyrinogen III at position C-2 and C-7 to form precorrin-2 via precorrin-1. Then it catalyzes the NAD-dependent ring dehydrogenation of precorrin-2 to yield sirohydrochlorin. Finally, it catalyzes the ferrochelation of sirohydrochlorin to yield siroheme.
  Evidence for the pathway: by sequence model
